Caption: Schematic biosynthetic pathway of prochlorosin 3.3. (A) Biosynthetic route to Pcn3.3 and cartoon representation of the sequence and structure. (B) Post-translational modifications carried out by ProcM during Pcn3.3 biosynthesis. Xn represents the peptide chain.
Paper: Sequence controlled secondary structure is important for the site-selectivity of lanthipeptide cyclization. Xuenan Mi, et al. Chem Sci. 2023 Jun 28;14(25):6904-6914. PMC10306099, F1
Pathway figure: Sequence controlled secondary structure is important for the site-selectivity of lanthipeptide cyclization
